Possible Homo sapiens genes, matched automatically to the figure's text: CCN1, ILK, CTNNB1, STAT3, TET3, GSC, TGFB1, EGFR, SRC, HIF1A
Possible Mus musculus genes, matched automatically to the figure's text: Ccn1, Ilk, Ctnnb1, Stat3, Tet3, Gsc, Tgfb1, Egfr, Src, Hif1a

Caption: Schematic of the roles of integrins in high-grade gliomas(1–3) GSCs secrete soluble factors that promote GSC maintenance and activate integrins and downstream pro-tumorigenic pathways in HGG., (4–5) ECM proteins can activate (green) or inhibit (red) integrin-mediated activation of proliferative, invasive, and migratory programs in glioma cells., , (6–8) Monoclonal antibodies and small-molecule inhibitors that target integrins show therapeutic efficacy against endothelial-cell-mediated angiogenesis and glioma cell proliferation and can sensitize glioma cells to anti-EGFR treatment due to the formation of integrin-growth factor receptor complexes., (9) NK cells that infiltrate GBM tumors have suppressed antitumor activity as a result of cellular reprogramming, mediated by the TGFβ-integrin αV axis, where integrin αV upregulates MMPs, which then cleave and induce the release of mature TGFβ to inhibit NK cell-mediated GSC killing., (10–12) MMPs cleave VEGF from the ECM, which can then activate VEGFR in ECs to promote angiogenesis, but soluble VEGF can be sequestered by BVZ. CCN1, cellular communication network factor 1; WISP1, Wnt1-inducible signaling pathway protein 1; FAK, focal adhesion kinase; STAT, signal transducer and activator of transcription; TET3, Ten-eleven translocation methylcytosine dioxygenase 3; Akt, protein kinase B; FN, fibronectin; LM, laminin; VN, vitronectin; TGFB, transforming growth factor-β; MMP, matrix metalloproteinases; EGFR, endothelial growth factor receptor; ECM, extracellular matrix; VEGF, vascular endothelial growth factor; mAb, monoclonal antibody; ECs, endothelial cells; BVZ, bevacizumab.
Paper: The complex relationship between integrins and oncolytic herpes Simplex Virus 1 in high-grade glioma therapeutics. Kimberly Ann Rivera-Caraballo, et al. Mol Ther Oncolytics. 2022 Sep 15;26:63-75. PMC9233184, F1
Pathway figure: Complex relationship between integrins and oncolytic herpes Simplex Virus 1 in high-grade glioma therapeutics
